Intermuscular bone formation enabled by bmp6 Drer
GO-CAM causal activity model. Organism: Danio rerio.

Activities:
1. activity of bmp6 [PMID 35646941]
   is causally upstream of or within bone development [PMID 35646941]

Gene products: bmp6